Operon: ylzH to tmcAL operon
Species: Bacillus subtilis 168
Database: SubtiWiki

Genes in order:
1. ylzH (BSU_15069): unknown
2. tmcAL (BSU_15060): tRNAMet cytidine acetate ligase
